One subsystem of OptFlux repository model iCY1106, a genome-scale metabolic model of an organism that the file does not name: 17 reactions and 23 genes.

- H+ + udpglucose → UDP C9H11N2O12P2 + 1,3-beta-d-glucan in the cytoplasm. 1,3-beta-Glucan synthase (EC 2.4.1.34), encoded by (MA-162-168) or (MA-189-301).
- H2O + 1,3-beta-d-glucan → d-glucose in the extracellular. glucan 1,3-beta-glucosidase (EC 3.2.1.58), encoded by (MA-173-205) or (MA-055-248) or (MA-090-24).
- H2O + cellobiose → 2 d-glucose in the cytoplasm. Beta-glucosidase (EC 3.2.1.21), encoded by MA-162-149.
- maltotriose + maltose ⇌ d-glucose + maltotetraose in the cytoplasm. glycogen debranching enzyme (EC 2.4.1.25), encoded by MA-090-489.
- orthophosphate + maltotetraose → H+ + alpha-d-glucose 1-phosphate + maltotriose in the cytoplasm. starch phosphorylase (EC 2.4.1.1), encoded by MA-182-351.
- H+ + alpha-d-glucose 6-phosphate + udpglucose → UDP C9H11N2O12P2 + alpha,alpha'-trehalose 6-phosphate in the cytoplasm. alpha,alpha-trehalose-phosphate synthase (UDP-forming) (EC 2.4.1.15), encoded by (MA-072-137) or (MA-101-407) or (MA-213-282) or (MA-182-22) or (MA-334-332).
- H+ + H2O + alpha,alpha'-trehalose 6-phosphate ⇌ orthophosphate + alpha,alpha-trehalose in the cytoplasm. trehalose-phosphatase (EC 3.1.3.12), encoded by (MA-101-407) or (MA-182-22) or (MA-213-282) or (MA-334-332).
- H2O + alpha,alpha-trehalose → 2 d-glucose in the cytoplasm. Neutral trehalase (EC 3.2.1.28), encoded by (MA-101-283) or (MA-139-210).
- H+ + udp-d-glucuronate → CO2 + UDP-D-xylose in the cytoplasm. UDP-glucuronate decarboxylase (EC 4.1.1.35), encoded by MA-067-330.
- ADP-glucose → adenosine 5'-diphosphate + Glycogen in the cytoplasm. glycogen synthase (ADPGlc) (EC 2.4.1.21), encoded by MA-120-440.
- orthophosphate + Glycogen → H+ + alpha-d-glucose 1-phosphate in the cytoplasm. Glycogen phosphorylase (EC 2.4.1.1), encoded by MA-182-351.
- H+ + udpglucose → UDP C9H11N2O12P2 + Glycogen in the cytoplasm. Glycogen synthase (EC 2.4.1.11), encoded by (MA-111-82) or (MA-101-398).
- starch(n) → Dextrin + starch(n-1) in the cytoplasm. alpha-amylase (EC 3.2.1.1), encoded by MA-055-165.
- 4 H2O + Dextrin → 4 d-glucose in the cytoplasm. Dextrin 6-alpha-D-glucanohydrolase (EC 3.2.1.3, 3.2.1.10), no gene assigned.
- H2O + starch(n) → d-glucose + 7 1,4-alpha-d-glucan in the cytoplasm. glycogen debranching enzyme (EC 3.2.1.33), encoded by MA-090-489.
- 1,4-alpha-d-glucan → Glycogen in the cytoplasm. 1,4-alpha-glucan branching enzyme (EC 2.4.1.18), encoded by (MA-213-162) or (MA-334-410).
- H+ + udpglucose → UDP C9H11N2O12P2 + 1,4-alpha-d-glucan in the cytoplasm. Glycogen synthase (EC 2.4.1.11), encoded by (MA-111-82) or (MA-120-580).

Subsystem: Carbohydrate Metabolism:Starch and sucrose metabolism